Reaction: 7-Dehydrocholic acid (MNXM1092011) [side 1] + hydrogencarbonate (MNXM1094693) [side 2] = 7-Dehydrocholic acid (MNXM1092011) [side 2] + hydrogencarbonate (MNXM1094693) [side 1]
Mass and charge balanced. Transport between compartments.
Compounds:
- 7-Dehydrocholic acid (MNXM1092011; biggM:7dhchol)
- hydrogencarbonate (MNXM1094693; chebi:17544), CHO3, charge -1, SMILES [H]OC(=O)[O-]

The same reaction in each source database:
- BiGG: Bicarbonate [extracellular] + 7-Dehydrocholic acid; 7-Oxodeoxycholic acid; 7oxo-3alpha,12alpha-Dihydroxy-5beta-cholan-24-oic acid [cytosol] = Bicarbonate [cytosol] + 7-Dehydrocholic acid; 7-Oxodeoxycholic acid; 7oxo-3alpha,12alpha-Dihydroxy-5beta-cholan-24-oic acid [extracellular]

Names: 7-Dehydrocholic acid transport via bicarbonate countertransport

Source identifiers: BiGG 7DHCHOLt
MetaNetX MNXR154127
